Organism: Homo sapiens
Location: Golgi apparatus membrane; Late endosome membrane; Multi-pass membrane protein; Multi-pass membrane protein; Multi-pass membrane protein; Multi-pass membrane protein; Early endosome membrane; Isoform 2:Membrane
General function: Involved in ion channel activity
Specific function: Mediates the exchange of chloride ions against protons. Functions as antiporter and contributes to the acidification of the endosome and synaptic vesicle lumen, and may thereby affect vesicle trafficking and exocytosis. May play an important role in neuronal cell function through regulation of membrane excitability by protein kinase C. It could help neuronal cells to establish short-term memory.
Domains: CBS (PF00571), Voltage_CLC (PF00654)

Associated metabolites:
Chloride ion

Gene Ontology:
Biological process: endosomal lumen acidification
Cellular component: integral to membrane; late endosome membrane; early endosome membrane; early endosome; transport vesicle membrane; late endosome; vesicle membrane; apical plasma membrane; Golgi apparatus; cell surface; Golgi membrane
Component: membrane; cell part
Function: transmembrane transporter activity; transporter activity; ion channel activity; substrate-specific transmembrane transporter activity; ion transmembrane transporter activity; voltage-gated chloride channel activity; chloride channel activity; anion channel activity
Molecular function: protein homodimerization activity; ATP binding; protein heterodimerization activity; PDZ domain binding; antiporter activity; voltage-gated chloride channel activity
Process: transmembrane transport; chloride transport; inorganic anion transport; anion transport; ion transport; transport; establishment of localization

References:
PMID 15815621, PMID 17974005, PMID 12471024, PMID 10198195, PMID 7665160, PMID 9678416, PMID 11274166, PMID 11967229

Protein: H(+)/Cl(-) exchange transporter 3 (gene CLCN3, UniProt P51790, HMDBP08185, locus 4q33); also called Chloride channel protein 3, Chloride transporter ClC-3, ClC-3